# Sideroblastic anemia with B-cell immunodeficiency, periodic fevers, and developmental delay
KEGG disease H02670
Category: Hematologic disease

Sideroblastic anemia with B-cell immunodeficiency, periodic fevers, and developmental delay (SIFD) is a novel congenital sideroblastic anemia and immunodeficiency syndrome with additional features resembling a mitochondrial cytopathy. SIFD is caused by biallelic mutations in TRNT1, the gene encoding the CCA-adding enzyme essential for maturation of both nuclear and mitochondrial transfer RNAs.

Genes:
  TRNT1 (tRNA nucleotidyl transferase 1)

Classification:
  Human diseases in ICD-11 classification > 03 Diseases of the blood or blood-forming organs > Anaemias or other erythrocyte disorders > 3A72  Sideroblastic anaemia

Cross-references:
  ICD-11: 3A72.01
  OMIM: 616084

References:
  Chakraborty PK et al. Mutations in TRNT1 cause congenital sideroblastic anemia with immunodeficiency, fevers, and developmental delay (SIFD). Blood 124:2867-71 (2014) doi:10.1182/blood-2014-08-591370
  Wiseman DH et al. A novel syndrome of congenital sideroblastic anemia, B-cell immunodeficiency, periodic fevers, and developmental delay (SIFD). Blood 122:112-23 (2013) doi:10.1182/blood-2012-08-439083
